D-allose degradation

Organisms with evidence: Escherichia coli str. K-12 substr. MG1655
Source: MetaCyc

Identifier: PWY0-44
Synonyms: D-allose catabolism
Pathway class: Sugar Degradation
Linked pathways: β-D-fructofuranose 6-phosphate -> glycolysis II (from fructose 6-phosphate)
Expected taxonomic range: Bacteria

Reactions in order:
1. D-allopyranose + ATP => aldehydo-D-allose 6-phosphate + ADP + H+ (EC 2.7.1.55; ALLOSE-KINASE-RXN)
   enzyme: D-allose kinase [Escherichia coli], encoded by alsK (b4084); located in cytosol
2. aldehydo-D-allose 6-phosphate <=> D-allulose 6-phosphate (EC 5.3.1.-; RXN0-303)
   enzyme: allose-6-phosphate isomerase [Escherichia coli], encoded by rpiB (b4090); located in cytosol
3. D-allulose 6-phosphate => β-D-fructofuranose 6-phosphate (EC 5.1.3.-; RXN0-304)
   enzyme: D-allulose-6-phosphate 3-epimerase [Escherichia coli], encoded by alsE (b4085); cofactors: Co2+; located in cytosol

Genes (3): alsK, rpiB, alsE
